Gene cluster studied by experiment.
Organism: Escherichia coli
Genome: GU068045.1, 107-11174
Loci: wcnP-wcnQ-wcnR-wcnS-wcnT-wzx-wcnU-wzy-wcnV-wcnW
Evidence: NMR, sugar utilization assay
PMID: 26582605

Genes in order:

wcnP, 108-1106 (+): transporter, TC 9.B.18.2.1
wcnQ, 1106-2260 (+): signal transduction protein, Aminotran_1_2
wcnR, 2257-2967 (+)
wcnS, 2945-4483 (+): CAZyme, GT0
wcnT, 4473-5537 (+)
wzx, 5534-6784 (+): transporter, TC 2.A.66.2.19
wcnU, 6781-8214 (+)
wzy, 8207-9544 (+)
wcnV, 9537-10421 (+)
wcnW, 10431-11174 (+): CAZyme, GT2 + GT2_Glycos_transf_2

This is O-antigen biosynthesis locus of Escherichia coli (PUL0188).